Curated chemical-gene interactions, Comparative Toxicogenomics Database
Organism: Mus musculus

The compound results in decreased expression of protein:
- Cpt1b, Cpt2, Slc22a5, Slc25a20 (PMID 35788046)

The compound results in increased expression of protein:
- Gpt, Tnfsf10 (PMID 38754640)

The compound results in increased expression of mRNA:
- Il6, Tnf (PMID 38754640)

The compound results in increased cleavage of protein:
- Parp1 (PMID 38754640)

Interactions in context:
- dabrafenib inhibits the reaction [the compound results in increased cleavage of PARP1 protein] (PMID 38754640)
- dabrafenib inhibits the reaction [the compound results in increased expression of TNFSF10 protein] (PMID 38754640)

Effects on cell and tissue processes:
- the compound results in increased apoptotic process, in Liver (PMID 38754640)
- the compound promotes the reaction [daclatasvir results in decreased cell growth], in Hepatocytes, Cell Line, Tumor (PMID 39418845)
- the compound results in decreased cell growth, in Hepatocytes, Cell Line, Tumor (PMID 39418845)
- dabrafenib promotes the reaction [the compound results in decreased cell population proliferation], in Hep G2 Cells (PMID 38754640)
- dabrafenib promotes the reaction [the compound results in decreased cell population proliferation], in Thyroid Gland, Cell Line, Tumor (PMID 38754640)
- the compound results in decreased cell population proliferation, in Hep G2 Cells (PMID 38754640)
- the compound results in decreased cell population proliferation, in Thyroid Gland, Cell Line, Tumor (PMID 38754640)
- dabrafenib inhibits the reaction [the compound results in decreased cellular metabolic process], in Hepatocytes, Cells, Cultured (PMID 38754640)
- dabrafenib promotes the reaction [the compound results in decreased cellular metabolic process], in Hep G2 Cells (PMID 38754640)
- dabrafenib promotes the reaction [the compound results in decreased cellular metabolic process], in Thyroid Gland, Cell Line, Tumor (PMID 38754640)
- the compound results in decreased cellular metabolic process, in Hep G2 Cells (PMID 38754640)
- the compound results in decreased cellular metabolic process, in Thyroid Gland, Cell Line, Tumor (PMID 38754640)
- the compound results in decreased cellular metabolic process, in Liver, Cell Line, Transformed (PMID 38754640)
- the compound results in decreased cellular metabolic process, in Hepatocytes, Cells, Cultured (PMID 38754640)

Compound: lenvatinib (MeSH C531958)
